Organism: Escherichia coli K-12 MG1655
General function: drug transmembrane transporter activity

Gene Ontology
Function: antiporter activity; drug transmembrane transporter activity; integral component of membrane; plasma membrane

Protein: DNA-damage-inducible protein F (dinF, b4044, UniProt P28303)